Organism: Saccharolobus islandicus (strain Y.N.15.51 / Yellowstone #2) (Sulfolobus islandicus)

Sub-pathway: cob(II)yrinate a,c-diamide from sirohydrochlorin (anaerobic route)
Step 1 of 10: Sirohydrochlorin cobaltochelatase, gene cbiX (YN1551_1116), UniProt C3NGG2, EC 4.99.1.3
  Co-sirohydrochlorin + 2 H(+) = sirohydrochlorin + Co(2+) [RHEA:15893]
  Function: Catalyzes the insertion of Co(2+) into sirohydrochlorin as part of the anaerobic pathway to cobalamin biosynthesis.
  Evidence for the pathway: by sequence model
Step 6 of 10: Cobalt-precorrin-5B C(1)-methyltransferase, gene cbiD (YN1551_0111), UniProt C3NJQ6, EC 2.1.1.195
  Co-precorrin-5B + S-adenosyl-L-methionine = Co-precorrin-6A + S-adenosyl-L-homocysteine [RHEA:26285]
  Function: Catalyzes the methylation of C-1 in cobalt-precorrin-5B to form cobalt-precorrin-6A.
  Evidence for the pathway: by sequence model
Step 8 of 10: Probable cobalt-precorrin-6B C(15)-methyltransferase (decarboxylating), gene cbiT (YN1551_0110), UniProt C3NJQ5, EC 2.1.1.196
  Co-precorrin-6B + S-adenosyl-L-methionine = Co-precorrin-7 + S-adenosyl-L-homocysteine + CO2 [RHEA:36067]
  Function: Catalyzes the methylation of C-15 in cobalt-precorrin-6B followed by the decarboxylation of C-12 to form cobalt-precorrin-7.
  Evidence for the pathway: by sequence model

Sub-pathway: adenosylcobalamin from cob(II)yrinate a,c-diamide
Step 7 of 7: Adenosylcobinamide-GDP ribazoletransferase, gene cobS (YN1551_0657), UniProt C3NMG6, EC 2.7.8.26
  alpha-ribazole + adenosylcob(III)inamide-GDP = adenosylcob(III)alamin + GMP + H(+) [RHEA:16049]
  alpha-ribazole 5'-phosphate + adenosylcob(III)inamide-GDP = adenosylcob(III)alamin 5'-phosphate + GMP + H(+) [RHEA:23560]
  Cofactors: Mg(2+)
  Location: Cell membrane; Multi-pass membrane protein
  Evidence for the pathway: by sequence model

Pathway: adenosylcobalamin biosynthesis (cofactor biosynthesis) in Saccharolobus islandicus (strain Y.N.15.51 / Yellowstone #2) (Sulfolobus islandicus).
